Pathway: protein lipoylation via exogenous pathway
Organism: Escherichia coli O1:K1 / APEC

Class: Protein modification

Sub-pathway: protein N(6)-(lipoyl)lysine from lipoate
Step 1 of 2: Lipoate-protein ligase A, gene lplA (Ecok1_44490), UniProt A1AJV3, EC 6.3.1.20
  L-lysyl-[lipoyl-carrier protein] + (R)-lipoate + ATP = N(6)-[(R)-lipoyl]-L-lysyl-[lipoyl-carrier protein] + AMP + diphosphate + H(+) [RHEA:49288]
  Location: Cytoplasm
  Evidence for the pathway: by sequence model
Step 2 of 2: Lipoate-protein ligase A, gene lplA (Ecok1_44490), UniProt A1AJV3, EC 6.3.1.20
  L-lysyl-[lipoyl-carrier protein] + (R)-lipoate + ATP = N(6)-[(R)-lipoyl]-L-lysyl-[lipoyl-carrier protein] + AMP + diphosphate + H(+) [RHEA:49288]
  Location: Cytoplasm
  Evidence for the pathway: by sequence model
